Flavonoid metabolic pathway in leaves
Effects of UV-A/B/C on flavonoids and related synthetic enzymes in Tetrastigma hemsleyanum
. Shan Li, et al. Front Plant Sci. 2024;15(NA). PMC11537892, F4

Flavonoid metabolic pathway in leaves. The white and red colors refer to the content level of monomers from low to high. The white and orange colors refer to the expression level of enzymes from low to high. The red dashed box indicates metabolites in this experiment. The red words indicate enzymes in this experiment
